Reaction: acetyl-CoA:alpha-tubulin-L-lysine N(epsilon)-acetyltransferase
KEGG reaction R04192

Equation:
Acetyl-CoA + [alpha-Tubulin]-L-lysine <=> CoA + [alpha-Tubulin]-N6-acetyl-L-lysine

Compounds:
- CoA (C00010, C21H36N7O16P3S)
- Acetyl-CoA (C00024, C23H38N7O17P3S)
- [alpha-Tubulin]-L-lysine (C03318)
- [alpha-Tubulin]-N6-acetyl-L-lysine (C04149, C9H15N3O3R2)

Substrate-product pairs:
- CoA / Acetyl-CoA (RC00004)
- [alpha-Tubulin]-L-lysine / [alpha-Tubulin]-N6-acetyl-L-lysine (RC00096)

Enzymes:
- alpha-tubulin N-acetyltransferase (EC 2.3.1.108)

Cross-references:
- RHEA: 15280
